Pathway figure: Catalytic Synthesis of N-Heterocycles via Direct C(sp3)–H Amination Using an Air-Stable Iron(III) Species with a Redox-Active Ligand
Paper: Catalytic Synthesis of N-Heterocycles via Direct C(sp3)–H Amination Using an Air-Stable Iron(III) Species with a Redox-Active Ligand. Bidraha Bagh, et al. J Am Chem Soc. 2017 Apr 12;139(14):5117-5124. PMC5391503, S4
Text mining of the figure suggests these Homo sapiens genes: BOC

Caption: . Proposed Cationic Pathway for the Conversion of S1 to P1a with 1 as Catalyst.
